MNXR167503: reaction in the MetaNetX namespace

Reaction: a 1,2-diacyl-sn-glycero-3-phospho-(1D-myo-inositol) (MNXM1364165) [side 1] = a 1,2-diacyl-sn-glycero-3-phospho-(1D-myo-inositol) (MNXM1364165) [side 2]
Mass and charge balanced. Transport between compartments.

The same reaction in each source database:
- Rhea 38691: a 1,2-diacyl-sn-glycero-3-phospho-(1D-myo-inositol)(in) = a 1,2-diacyl-sn-glycero-3-phospho-(1D-myo-inositol)(out)
